PNKD
Organism: Homo sapiens
Identifier: Q8N490
Protein name: Probable thioesterase PNKD

Regulation collected from pathway and interaction resources:
ATM (Serine-protein kinase ATM) acts on PNKD [SPIKE; PMID 17525332]
FOXP3 (Forkhead box protein P3) regulates transcription of PNKD [HTRIdb; PMID 20554955]
Binding partners, no direction known: APP [HINT, InnateDB; PMID 21244100, 21832049]; MAGEA11 [HINT, HPRD, SPIKE; PMID 25910212, 16189514, 17145710]

Intercellular roles and location: intracellular, plasma membrane, transmembrane, transmembrane predicted